Reaction: 2 [Reduced NADPH---hemoprotein reductase] + 2 O2 + 12-Hydroxyjasmonoyl-L-amino acid = 2 [Oxidized NADPH---hemoprotein reductase] + 12-Hydroxy-12-oxojasmonoyl-L-amino acid + 3 H2O
Not balanced or not checked.
Compounds:
- [Reduced NADPH---hemoprotein reductase] (MNXM728239; keggC:C03024)
- O2 (MNXM735438; chebi:15379), O2, charge 0, SMILES O=O
- 12-Hydroxyjasmonoyl-L-amino acid (MNXM743688; keggC:C21696), C14H20NO5*, charge 0, SMILES [*][C@H](NC(=O)C[C@H]1CCC(=O)[C@@H]1C/C=C\CCO)C(=O)O
- [Oxidized NADPH---hemoprotein reductase] (MNXM729103; keggC:C03161)
- 12-Hydroxy-12-oxojasmonoyl-L-amino acid (MNXM743689; keggC:C21697), C14H18NO6*, charge 0, SMILES [*][C@H](NC(=O)C[C@H]1CCC(=O)[C@@H]1C/C=C\CC(=O)O)C(=O)O
- H2O (WATER; mnx:WATER), H2O, charge 0, SMILES [H]O[H]

The same reaction in each source database:
- KEGG: 12-Hydroxyjasmonoyl-L-amino acid + 2 [Reduced NADPH---hemoprotein reductase] + 2 Oxygen <=> 12-Hydroxy-12-oxojasmonoyl-L-amino acid + 2 [Oxidized NADPH---hemoprotein reductase] + 3 H2O

Names: 12-hydroxyjasmonoyl-L-amino acid,[reduced NADPH---hemoprotein reductase]:oxygen oxidoreductase (12-hydroxylating); 12-hydroxyjasmonoyl-L-amino acid 12-hydroxylase
EC numbers: 1.14.14.49 (12-hydroxyjasmonoyl-L-amino acid 12-hydroxylase)
Source identifiers: KEGG R11807
MetaNetX MNXR163499
